Organisms with evidence: Arabidopsis thaliana col, Catharanthus roseus, Galium mollugo, Synechococcus elongatus, Synechococcus sp. PCC 7002, Synechocystis sp. PCC 6803
Source: MetaCyc
The source copy stores no step order; order and directions below are inferred from shared metabolites.

Reactions in order:
1. chorismate <=> isochorismate (EC 5.4.4.2)
   enzyme: isochorismate synthase [Arabidopsis thaliana], encoded by ICS1 (At1g74710); located in chloroplast
   enzyme: isochorismate synthase [Pseudomonas aeruginosa], encoded by pchA (PA4231)
   enzyme: vibriobactin-specific isochorismate synthase [Vibrio cholerae], encoded by vibC (VC_0773)
   enzyme: isochorismate synthase [Bacillus subtilis], encoded by menF (BSU30830), dhbC (BSU31990)
   enzyme: isochorismate synthase, gene not recorded; cofactors: Mg2+
   enzyme: isochorismate synthase [Escherichia coli], encoded by entC (b0593); cofactors: Mg2+
   enzyme: isochorismate synthase [Escherichia coli], encoded by menF (b2265); cofactors: Mg2+; inhibited by N-ethylmaleimide, 2-mercaptoethanol, L-dithiothreitol; located in cytosol
   enzyme: isochorismate synthase [Yersinia enterocolitica], encoded by irp9 (Q9X9I8)
   enzyme: isochorismate synthase [Catharanthus roseus], encoded by ICS
2. H+ + isochorismate + 2-oxoglutarate => 2-succinyl-5-enolpyruvoyl-6-hydroxy-3-cyclohexene-1-carboxylate + CO2 (EC 2.2.1.9)
   enzyme: 2-succinyl-6-hydroxy-2,4-cyclohexadiene-1-carboxylate synthase, gene not recorded (protein PHYLLO [multifunctional])
   enzyme: 2-succinyl-5-enolpyruvyl-6-hydroxy-3-cyclohexene-1-carboxylate synthase [Bacillus subtilis], encoded by menD (BSU30820)
   enzyme: 2-succinyl-5-enolpyruvyl-6-hydroxy-3-cyclohexene-1-carboxylate synthase, gene not recorded; cofactors: thiamine diphosphate, Mn2+
   enzyme: 2-succinyl-5-enolpyruvyl-6-hydroxy-3-cyclohexene-1-carboxylate synthase [Escherichia coli], encoded by menD (b2264); cofactors: thiamine diphosphate, Mg2+, Mn2+; inhibited by tetrahydrothiamine diphosphate
   enzyme: 2-succinyl-5-enolpyruvyl-6-hydroxy-3-cyclohexene-1-carboxylate synthase [Enterococcus faecalis], encoded by menD (EF_0448)
   enzyme: 2-succinyl-5-enolpyruvyl-6-hydroxy-3-cyclohexene-1-carboxylate synthase [Synechocystis sp. PCC 6803], encoded by menD (sll0603)
   enzyme: 2-succinyl-5-enolpyruvyl-6-hydroxy-3-cyclohexene-1-carboxylate synthase [Arabidopsis thaliana], encoded by PHYLLO; located in chloroplast
3. 2-succinyl-5-enolpyruvoyl-6-hydroxy-3-cyclohexene-1-carboxylate => (1R,6R)-6-hydroxy-2-succinylcyclohexa-2,4-diene-1-carboxylate + pyruvate (EC 4.2.99.20)
   enzyme: (1R,6R)-2-succinyl-6-hydroxy-2,4-cyclohexadiene-1-carboxylate synthase [Escherichia coli], encoded by menH (b2263); located in cytosol
   enzyme: (1R,6R)-2-succinyl-6-hydroxy-2,4-cyclohexadiene-1-carboxylate synthase, gene not recorded (protein PHYLLO [multifunctional])
   enzyme: (1R,6R)-2-succinyl-6-hydroxy-2,4-cyclohexadiene-1-carboxylate synthase [Arabidopsis thaliana], encoded by PHYLLO; located in chloroplast
4. (1R,6R)-6-hydroxy-2-succinylcyclohexa-2,4-diene-1-carboxylate => 2-succinylbenzoate + H2O (EC 4.2.1.113)
   enzyme: o-succinylbenzoate synthase, gene not recorded (protein PHYLLO [multifunctional])
   enzyme: o-succinylbenzoate synthase [Escherichia coli], encoded by menC (b2261); cofactors: Mg2+; located in cytosol
   enzyme: O-succinylbenzoate synthase, gene not recorded; cofactors: thiamine diphosphate, Mn2+
   enzyme: o-succinylbenzoate synthase [Bacillus subtilis], encoded by menC (BSU30780)
   enzyme: o-succinylbenzoate synthase [Arabidopsis thaliana], encoded by PHYLLO; located in chloroplast
5. 2-succinylbenzoate + coenzyme A + ATP => 4-(2'-carboxyphenyl)-4-oxobutyryl-CoA + AMP + diphosphate (EC 6.2.1.26)
   enzyme: 2-succinylbenzoate--CoA ligase [Enterococcus faecalis], encoded by menE (EF_0446)
   enzyme: o-succinylbenzoate--CoA ligase [Synechocystis sp. PCC 6803], encoded by menE (Q55182)
   enzyme: 2-succinylbenzoate--CoA ligase [Bacillus subtilis], encoded by menE (BSU30790)
   enzyme: o-succinylbenzoate—CoA ligase [Escherichia coli], encoded by menE (b2260); cofactors: Mg2+; inhibited by Fe2+, Hg2+, diethylpyrocarbonate; located in cytosol
6. H+ + 4-(2'-carboxyphenyl)-4-oxobutyryl-CoA => 1,4-dihydroxy-2-naphthoyl-CoA + H2O (EC 4.1.3.36)
   enzyme: naphthoyl-CoA synthase [Bacillus subtilis], encoded by menB (BSU30800)
   enzyme: 1,4-dihydroxy-2-naphthoyl-CoA synthase [Escherichia coli], encoded by menB (b2262); cofactors: hydrogencarbonate; inhibited by 1,4-dihydroxy-2-naphthoyl-CoA (competitive), nitrate (competitive); located in cytosol
   enzyme: naphthoyl-CoA synthase [Synechocystis sp. PCC 6803], encoded by menB (P73495)
   enzyme: naphthoyl-CoA synthase [Mycobacterium tuberculosis], encoded by menB (Rv0548c)
7. 1,4-dihydroxy-2-naphthoyl-CoA + H2O => H+ + 1,4-dihydroxy-2-naphthoate + coenzyme A (EC 3.1.2.28)
   enzyme: 1,4-dihydroxy-2-naphthoyl-CoA thioesterase, gene not recorded (protein DHNA-CoA thioesterase)
   enzyme: 1,4-dihydroxy-2-naphthoyl-CoA thiolesterase, gene not recorded (protein PHYLLO [multifunctional])
   enzyme: 1,4-dihydroxy-2-naphthoyl-CoA hydrolase [Synechocystis sp. PCC 6803], encoded by slr0204
   enzyme: 1,4-dihydroxy-2-naphthoyl-CoA thioesterase [Arabidopsis thaliana], encoded by DHNAT2 (At5g48950); located in peroxisome
   enzyme: 1,4-dihydroxy-2-naphthoyl-CoA hydrolase [Escherichia coli], encoded by menI (b1686); located in cytosol
   enzyme: 1,4-dihydroxy-2-naphthoyl-CoA hydrolase [Arabidopsis thaliana], encoded by DHNAT1; located in peroxisome
   enzyme: 1,4-dihydroxy-2-naphthoyl-CoA hydrolase [Arabidopsis thaliana], encoded by PHYLLO; located in chloroplast
8. 1,4-dihydroxy-2-naphthoate + an oxidized unknown electron carrier => 2-carboxy-1,4-naphthoquinone + a reduced unknown electron carrier
   no enzyme is linked to this step in the database
9. (2E,6E)-farnesyl diphosphate + isopentenyl diphosphate => geranylgeranyl diphosphate + diphosphate (EC 2.5.1.29)
   enzyme: ω,E,E,E-geranyl-geranyl diphosphate synthase [Methanothermobacter marburgensis], encoded by idsA (MTBMA_c05390); activated by Mn2+ (allosteric), Mg2+ (allosteric)
   enzyme: farnesyltranstransferase [Homo sapiens], encoded by GGPS1 (O95749)
   enzyme: geranylgeranyl pyrophosphate synthase [Arabidopsis thaliana], encoded by GGPS3 (At3g14550), GGPS1 (At4g36810); located in chloroplast, etioplast
   enzyme: geranylgeranyl diohosphate synthase, gene not recorded (protein phomopsene synthase)
   enzyme: geranylgeranyl pyrophosphate synthase [Arabidopsis thaliana], encoded by GGPS2 (At2g23800), GGPS4 (At2g18640); located in endoplasmic reticulum
   enzyme: geranylgeranyl pyrophosphate synthase [Croton sublyratus], encoded by GGPP (Q9SSU0)
   enzyme: geranylgeranyl diphosphate synthase [Pantoea agglomerans], encoded by crtE (P22873)
   enzyme: farnesyltranstransferase [Rhodobacter capsulatus], encoded by crtE (RCAP_rcc00684)
   enzyme: geranylgeranyl pyrophosphate synthase [Capsicum annuum], encoded by GGPPS (P80042)
   enzyme: geranylgeranyl pyrophosphate synthase [Hevea brasiliensis], encoded by hbgg (Q94ID7)
   enzyme: farnesyltranstransferase [Saccharomyces cerevisiae], encoded by BTS1 (YPL069C)
   enzyme: fusicoccadiene synthase [Diaporthe amygdali], encoded by PaDC4:GGS (A2PZA5)
   enzyme: geranylgeranyl diphosphate synthase [Alternaria brassicicola ATCC 96836], encoded by FS (C9K2Q3)
   enzyme: geranylgeranyl pyrophosphate synthase [Arabidopsis thaliana], encoded by GGPS6 (At1g49530); located in mitochondrion
   enzyme: geranylgeranyl diphosphate synthase [Penicillium paxilli ATCC 26601], encoded by paxG (Q9C446); located in peroxisome
   enzyme: geranylgeranyl diphosphate synthase [Aspergillus clavatus], encoded by OC (ACLA_076850); cofactors: Mg2+
   enzyme: geranylgeranyl diphosphate synthase, gene not recorded (protein stellata-2,6,19-triene synthase); cofactors: Mg2+
   enzyme: geranylgeranyl pyrophosphate synthase [Diaporthe amygdali], encoded by PS
   enzyme: geranylgeranyl pyrophosphate synthase [Aspergillus stellatus], encoded by Stl-SS
10. geranylgeranyl diphosphate + NADPH + H+ => dihydrogeranylgeranyl diphosphate + NADP+ (EC 1.3.1)
   enzyme: geranylgeranyl diphosphate reductase [Nicotiana tabacum], encoded by chlP (Q9ZS34); located in chloroplast membrane
   enzyme: all-trans-geranyl-geranyl diphosphate reductase [Arabidopsis thaliana], encoded by CHLP (At1g74470); located in chloroplast
11. dihydrogeranylgeranyl diphosphate + NADPH + H+ => tetrahydrogeranylgeranyl diphosphate + NADP+ (EC 1.3.1)
   enzyme: dihydrogeranylgeranyl-PP reductase [Arabidopsis thaliana], encoded by CHLP (At1g74470); located in chloroplast
   enzyme: dihydrogeranylgeranyl diphosphate reductase [Nicotiana tabacum], encoded by chlP (Q9ZS34); located in chloroplast membrane
12. tetrahydrogeranylgeranyl diphosphate + NADPH + H+ => phytyl diphosphate + NADP+ (EC 1.3.1)
   enzyme: tetrahydrogeranylgeranyl diphosphate reductase [Nicotiana tabacum], encoded by chlP (Q9ZS34); located in chloroplast membrane
   enzyme: tetrahydrogeranylgeranyl-PP reductase [Arabidopsis thaliana], encoded by CHLP (At1g74470); located in chloroplast
13. 2-carboxy-1,4-naphthoquinone + phytyl diphosphate + H+ => demethylphylloquinone + diphosphate + CO2 (EC 2.5.1.130)
   enzyme: 1,4-dihydroxy-2-naphthoate phytyltransferase [Synechocystis sp. PCC 6803], encoded by menA (slr1518)
   enzyme: DHNA phytyl transferase, gene not recorded
   enzyme: DHNA phytyl transferase [Arabidopsis thaliana], encoded by ABC4; located in chloroplast
   follows step 8
14. demethylphylloquinone + NADPH + H+ => demethylphylloquinol + NADP+ (EC 1.6.5.12)
   enzyme: demethylphylloquinone dehydrogenase [Arabidopsis thaliana], encoded by NDC1 (At5g08740); cofactors: FAD; inhibited by dicoumarol (competitive); located in chloroplast stroma
   enzyme: demethylphylloquinone dehydrogenase [Synechocystis sp. PCC 6803], encoded by ndbB (A0A068MXX8); cofactors: FAD; inhibited by dicoumarol (competitive)
15. S-adenosyl-L-methionine + demethylphylloquinol => phylloquinol + S-adenosyl-L-homocysteine + H+ (EC 2.1.1.329)
   enzyme: demethylphylloquinol methyltransferase [Synechocystis sp. PCC 6803], encoded by menG (sll1653)

Genes (42): ICS1, pchA, vibC, menF, entC, dhbC, irp9, ICS, menD, PHYLLO, menH, menC, menE, menB, slr0204, DHNAT2, menI, DHNAT1, idsA, GGPS1, GGPS3, GGPS2, GGPP, crtE, GGPPS, hbgg, BTS1, PaDC4:GGS, FS, GGPS6, paxG, OC, GGPS4, PS, Stl-SS, chlP, CHLP, menA, ABC4, NDC1, ndbB, menG

The pathway described above is: superpathway of phylloquinol biosynthesis

Identifier: PWY-5863
Synonyms: superpathway of phylloquinone biosynthesis
Pathway class: Phylloquinol Biosynthesis
Sub-pathways: geranylgeranyl diphosphate biosynthesis; phytyl diphosphate biosynthesis; 2-carboxy-1,4-naphthoquinol biosynthesis; phylloquinol biosynthesis
Linked pathways: (2E,6E)-farnesyl diphosphate -> trans, trans-farnesyl diphosphate biosynthesis; chorismate -> chorismate biosynthesis I
Expected taxonomic range: Viridiplantae; Cyanobacteriota
Key reactions: o-succinylbenzoate-CoA ligase
References: PMID 7022156, 26023160, 10722690, 11470786, 11772039, 15681848, 8626063, 11157962, 15686525, 19321747

Summary:
General Background

Phylloquinone (vitamin K1, 2-methyl-3-phytyl-1,4-naphthoquinone) acts as the electron transfer cofactor A1 of photosystem I (PS I) in higher plants and cyanobacteria. In non-photosynthetic microbes the very similar compound a menaquinone plays an essential role in several anaerobic electron transport systems [PMID 8626063]. The chemical structure of menaquinone (vitamin K2) exhibits a partly unsaturated side chain consisting most often 7 prenyl units, whereas phylloquinone consists of a mostly saturated phytyl side chain of 4 units [PMID 15686525].

The biosynthesis of phylloquinone was studied in detail in the cyanobacterium Synechocystis sp. PCC 6803 and the genes encoding enzymes of this pathway were identified by comparison with genes encoding enzymes of the menaquinone biosynthetic pathway in Escherichia coli (see menaquinol-8 biosynthesis) [PMID 8626063]. With the isolation and functional confirmation of the homolog genes in Synechocystis encoding for 1,4-dihydroxy-2-naphthoate phytyltransferase, naphthoyl-CoA synthase [PMID 10722690], 2-phytyl-1,4-naphthoquinone methyltransferase [PMID 11772039], 2-succinyl-5-enolpyruvyl-6-hydroxy-3-cyclohexene-1-carboxylate synthase and O-succinylbenzoate synthase [Johnson03], most of the enzymatic steps of the phylloquinone bisoynthesis have been determined and proven to be highly identical with those in the menaquinone biosynthesis.

The biosynthesis of certain components of the multienzyme complex PS I (such as phylloquinone) in cyanobacteria and plants have been found to follow analogous routes, including corresponding enzymatic activities [Heide82] [Kolkmann87, Simantiras89, Simantiras91], reflecting the phylogenetic origin of PS I in photosynthetic microbes.

About This Pathway

The enzymatic steps involved in the biosynthesis of phylloquinone in cyanobacteria and plants are almost identical to the biosynthetic route leading to the microbial complement menaquinone. The discernible step between phylloquinone and menaquinone biosynthesis is the prenylation of 1,4-dihydroxy-2-naphthoate (DHNA). The DHNA phytyltransferase catalyzes the attachment of a C-20 phytyl side chain leading to demethylphylloquinone [PMID 15686525], whereas microbial DHNA prenyltransferases attache a multiprenyl side chain, forming demethylmenaquinones. The length of the side chain varies among different species.

It has been found that phylloquinone is not absolutely required for efficient electron transfer in PS I [PMID 10722690]. At least in Synechocystis sp. PCC 6803, benzoquinones such as plastoquinone-9, which usually act as secondary electron acceptors in PS II [PMID 11470786, 15681848], can efficiently replace phylloquinone in the A1-site of PS I as a one-electron cofactor. However, as shown in both Arabidopsis and Synechocystis sp. PCC 6803 mutants, the deficiency of phylloquinone causes distortions in the thylakoid structure of chloroplasts, decreases the content of PS I, and affects the functionality of PS II [PMID 15686525].

It has been demonstrated that the final step of the pathway, a transmethylation reaction to form phylloquinol, depends on the oxidation state of the penultimate substrate. This led to the discovery that one more reaction was inserted in between demethylphylloquinone and the final product phylloquinol. This reaction was catalyzed by type II NAD(P)H dehydrogenases in both Arabidopsis thaliana and the cyanobacterium Synechocystis sp. PCC 6803 encoded by NDC1 and ndbB, respectively, which resulted in the formation of the reduced demethylphylloquinol [PMID 26023160]. Only this reduced (quinol) substrate was able to accept the electrons from the electrophilic S-adenosyl-L-methionine for the subsequent transmethylation step of the phylloquinol biosynthesis to yield phylloquinol [PMID 26023160]. In general, the intermediates of the phylloquinol biosynthesis including in-feeding pathways such as 1,4-dihydroxy-2-naphthoate biosynthesis are depicted in their dihydroxy conformation, for example see 1,4-dihydroxy-2-naphthoate and 1,4-dihydroxy-2-naphthoyl-CoA, although the latter has been shown to be used in vitro in its diketo form [PMID 19321747]. However, the study on the dehydrogenases of Arabidopsis and Synechocystis provide evidence that demethylphylloquinone and probably any other preceding intermediates occur in their diketo instead of the dihydroxy form [Basset15].
